One subsystem of OptFlux repository model iSR432, a genome-scale metabolic model of an organism that the file does not name: 1 reaction.

1. adeninephosphoribosyltransferase, EC 2.4.2.7
   Adenine + 5-Phospho-alpha-D-ribose 1-diphosphate => AMP C10H12N5O7P + Diphosphate  (cytosol)

Subsystem: Salvage Pathway